Reaction: S5-N-terminal-L-alanine + acetyl-CoA = CoA
Not balanced or not checked.
Compounds:
- S5-N-terminal-L-alanine (MNXM1091404; seedM:cpd36451), C3H7NO*, charge 1, SMILES [*]C(=O)[C@H](C)[NH3+]
- acetyl-CoA (MNXM1104266; chebi:57288), C23H34N7O17P3S, charge -4, SMILES CC(=O)SCCNC(=O)CCNC(=O)[C@H](O)C(C)(C)COP(=O)([O-])OP(=O)([O-])OC[C@H]1O[C@@H](N2C=NC3=C2N=CN=C3N)[C@H](O)[C@@H]1OP(=O)([O-])[O-]
- CoA (MNXM727276; chebi:57287), C21H32N7O16P3S, charge -4, SMILES CC(C)(COP(=O)([O-])OP(=O)([O-])OC[C@H]1O[C@@H](N2C=NC3=C2N=CN=C3N)[C@H](O)[C@@H]1OP(=O)([O-])[O-])[C@@H](O)C(=O)NCCC(=O)NCCS

The same reaction in each source database:
- ModelSEED: Acetyl-CoA + S5-N-terminal-L-alanine = CoA + H+

Names: [ribosomal protein uS5]-alanine N-acetyltransferase
EC numbers: 2.3.1.267 ([ribosomal protein uS5]-alanine N-acetyltransferase)
Source identifiers: ModelSEED rxn47615
MetaNetX MNXR187543
